malonyl CoA-acyl carrier protein transacylase
KEGG ortholog K15355
